Organism: Homo sapiens

Regulation collected from pathway and interaction resources:
Signalling regulators without a cited paper, each inhibits [this gene product]: AKR1B1, HERPUD1, NR1H3 [Wang]
Signalling regulators without a cited paper, each activates [this gene product]: HERPUD2 [Wang]

Intercellular roles and location: ecm, extracellular, intracellular, receptor, secreted

Target: LIPG
Identifier: Q9Y5X9
Protein name: Endothelial lipase